G00149 (cpd29781) in ModelSEED biochemistry

Formed in:
- Dolichyl phosphate D-mannose + G00148 <=> Dolichyl phosphate + G00149 (rxn31284, EC 2.4.1.-)
Consumed in:
- Phosphatidylethanolamine + G00149 <=> 1,2-Diacyl-sn-glycerol + G13044 (rxn34322)